A tailoring enzyme of natural product biosynthesis.

Cofactors: Mg
Sesquiterpene Synthase

Reaction 1: cyclization. Sesquiterpen cyclisation from FPP to Germacrene A
  CC(C)=CCC/C(C)=C/CC/C(C)=C/COP(=O)(O)OP(=O)(O)O => C=C(C)[C@H]1CC=C(C)CCC=C(C)CC1 + O=P(O)(O)OP(=O)(O)O (Sesquiterpen cyclisation from FPP to Germacrene A) [intermediate]
  reaction SMARTS: [#6:15]-[#6:13](-[#6:14])=[#6:12]-[#6:11]-[#6:10]-[#6:8](-[#6:9])=[#6:7]-[#6:6]-[#6:5]-[#6:3](-[#6:4])=[#6:2]-[#6:1]-[#8:16]-[#15:17](-[#8]-[#15:18](=[#8])(-[#8])-[#8])(-[#8])=[#8]>>[#6:9]-[#6:8]1-[#6:10]-[#6:11]-[#6@@:12](\[#6:13](-[#6:15])=[#6:14])-[#6:1]-[#6:2]=[#6:3](-[#6:5]-[#6:6]-[#6:7]=1)-[#6:4].[#15:17](=[#8])(-[#8])(-[#8:16])-[#8]-[#15:18](=[#8])(-[#8])-[#8]
  Rhea 25452, EC 4.2.3.23
  evidence: Heterologous expression, Inference from genomic data and chemical structure, In vitro assay; doi:10.1016/j.abb.2006.02.026

References: doi:10.1016/j.abb.2006.02.026

The enzyme is AaGAS, Terpene Synthase (MITE MITE0000329; uniprot T2HP27, genpept BAN81912.1).